Organism: Bos taurus
Source: CORUM
Purification: x-ray crystallography
Reference: PMID 9739091

Subunits (3):
- GNB1 (G protein subunit beta 1): Guanine nucleotide-binding protein G
- PDC (phosducin): Phosducin 
- GNGT1 (G protein subunit gamma transducin 1): Guanine nucleotide-binding protein G

Complex: PDC-GNGT1-GNB1 complex
Functions: visual perception
